# ACTR8
Type: protein
Organism: Homo sapiens
Identifier: Q9H981
Protein name: Actin-related protein 8

Curated causal relations that act on it:
- ATM (Serine-protein kinase ATM) down-regulates the activity of ACTR8 by phosphorylation at Ser412 (MTTLQHRsQGDPEDP).
  Evidence (PMID 29759113; Homo sapiens): These findings indicate that ATM dependent phosphorylation on ARP8-S412 reduces ARP8 INO80 interaction. These findings raised the possibility that ATM negatively regulates the interaction of ARP8 with INO80 after etoposide treatment.